Data on one enzyme class from the literature (BRENDA) (part 1 of 4)

Reaction and mechanism:
- NADH + H+ + 2 monodehydroascorbate = NAD+ + 2 ascorbate (PpMDHARs follow a ping-pong kinetic mechanism); Physcomitrium patens [Drew 2007]
- NADH + H+ + 2 monodehydroascorbate = NAD+ + 2 ascorbate (mechanism); Cucumis sativus [Kobayashi 1995]
- NADH + H+ + 2 monodehydroascorbate = NAD+ + 2 ascorbate (ping pong mechanism); Cucumis sativus, Pleurotus ostreatus [Hossain 1985, Yu 1999]
- NADH + H+ + 2 monodehydroascorbate = NAD+ + 2 ascorbate (ping-pong mechanism); Cucumis sativus [Sano 2004]

Natural substrates and products:
- reaction scheme, the enzyme is involved in nectary production in floral organs, multiple molecular mechanism responsible for expression in the nectary gland; Nicotiana langsdorffii x Nicotiana sanderae [Carter 2004]
- CO2 + H2O -> HCO3- + H+ (bifunctional enzyme showing monodehydroascorbate reductase and carbonic anhydrase, EC 4.2.1.1, activities); Nicotiana langsdorffii x Nicotiana sanderae [Carter 2004]
- NADH + H+ + 2 monodehydroascorbate -> NAD+ + 2 ascorbate; Solanum lycopersicum, Solanum lycopersicum Zhongshu 4, Solanum lycopersicum West Virginia 106 [Li 2012, Gest 2013a]
- NADH + monodehydroascorbate -> NAD+ + ascorbate; Cucumis sativus, Oryctolagus cuniculus [Arrigoni 1981, Bando 2004]
- NADH + monodehydroascorbate -> NAD+ + ascorbate (enzyme is involved in the ascorbate-glutathione cycle together with EC 1.8.5.1, and EC 1.6.4.2); Brassica rapa subsp. pekinensis [Yoon 2004]
- NADH + monodehydroascorbate -> NAD+ + ascorbate (enzyme is responsible for maintaining ascorbate concentrations in nectar); Nicotiana langsdorffii x Nicotiana sanderae [Carter 2004]
- NADH + monodehydroascorbate -> NAD+ + ascorbate (enzyme may constitute part of cellular mechanisms which protect against and repair oxidant injury to biomolecules); Homo sapiens [Stankova 1979]
- NADH + monodehydroascorbate -> NAD+ + ascorbate (enzyme of the ascorbate-glutathione cycle); Glycine max [Dalton 1991]
- NADH + monodehydroascorbate -> NAD+ + ascorbate (enzyme participates in the regeneration of ascorbate for scavenging toxic oxygen species in potato tuber mitochondria); Solanum tuberosum [De Leonardis 1995]
- NADH + monodehydroascorbate -> NAD+ + ascorbate (involvement of semidehydroascorbate reductase in the oxidation of NADH by lipid peroxide in mitochondria and microsomes); Rattus norvegicus [Green 1973]
- NADH + monodehydroascorbate -> NAD+ + ascorbate (key enzyme for maintaining the ascorbic acid system in the reduced state); Cuscuta reflexa [Tommasi 1990]
- NADH + monodehydroascorbate -> NAD+ + ascorbate (key enzyme in maintaining reduced pools of ascorbate); Pisum sativum [Murthy 1994]
- NADH + monodehydroascorbate -> NAD+ + ascorbate (the enzyme is an effective scavenger of the monodehydroascorbate radical); Solanum tuberosum [De Leonardis 1995]
- NADH + monodehydroascorbate -> NAD+ + ascorbate (the enzyme is involved in maintaining the ascorbic acid system in the reduced state); Vicia faba, Mus musculus, Pisum sativum, Solanum tuberosum, Helianthus tuberosus, Brassica oleracea, Allium cepa, Pterocladia sp., Gigartina sp., Hypnea sp., Gracilaria sp. [Arrigoni 1981]
- NADH + monodehydroascorbate -> NAD+ + ascorbate (the enzyme is involved in part of the transplasmamembrane redox system); Rattus norvegicus [Villalba 1993]
- NADH + monodehydroascorbate -> NAD+ + ascorbate (the enzyme supports cholesterol side chain cleavage, the enzyme functions to provide cytoplasmic reducing equivalents to intramitochondrial cytochrome P-450SCC); Rattus norvegicus [Natarajan 1985]
- NADH + monodehydroascorbate -> NAD+ + ascorbate (the enzyme sustains glyoxysomal NAD+ during beta-oxidation, the glyoxylate cycle and gluconeogenesis in the endosperm during germination); Ricinus communis [Bowditch 1990]
- NADH + monodehydroascorbate -> NAD+ + ascorbate (the only physiologically important system for the regeneration of ascorbate); Rattus norvegicus [Schulze 1970]
- NADPH + H+ + 2 monodehydroascorbate -> NADP+ + 2 ascorbate; Solanum lycopersicum, Solanum lycopersicum Zhongshu 4 [Li 2012]

Substrates and products:
- enzyme is also capable of reducing phenoxyl radicals which are generated by horseradish peroxidase with H2O2; Cuscuta reflexa [Sakihama 2000]
- metallothionein-lke protein MT1K shows both dehydroascorbate reductase EC 1.8.5.1, and monodehydroascorbate reductase activity; Ipomoea batatas, Ipomoea batatas Lam. Tainong 57 [Huang 2013]
- no activity with NADPH; Neurospora crassa [Schulze 1972]
- 1-chloro-2,4-dinitrobenzene + NADH + H+ -> ? + NAD+; Arabidopsis thaliana [Johnston 2015]
- 2 ferricyanide + NADH -> 2 ferrocyanide + NAD+ + H+ (enzyme also shows diaphorase activity, i.e. ferricyanide reductase); Oryctolagus cuniculus [Bando 2004]
- 2 ferricyanide + NADPH + H+ -> 2 ferrocyanide + NADP+; Arabidopsis thaliana [Maynard 2020]
- 2 ferricyanide + NADPH -> 2 ferrocyanide + NADP+ + H+; Spinacia oleracea [Sano 2005]
- 2 ferricytochrome b5 + NADH -> 2 ferrocytochrome b5 + NAD+ + H+; Neurospora crassa [Schulze 1972]
- 2 ferricytochrome c + NADH -> 2 ferrocytochrome c + NAD+ + H+; Neurospora crassa [Schulze 1972]
- 2,4,6-trinitrotoluene + NADH + H+ -> ? + NAD+; Arabidopsis thaliana [Johnston 2015]
- ferricyanide + NADPH + H+ <=> ferrocyanide + NADP+; Cucumis sativus, Pisum sativum [Hossain 1985, Murthy 1994]
- ferricyanide + reduced 2,6-dichlorophenolindophenol -> ferrocyanide + 2,6-dichlorophenolindophenol (enzyme also shows diaphorase activity, i.e. ferricyanide reductase); Oryctolagus cuniculus [Bando 2004]
- monodehydroascorbate + NADH + H+ -> ascorbate + NAD+; Oryza sativa Japonica Group, Ipomoea batatas, Ipomoea batatas Lam. Tainong 57, Arabidopsis thaliana [Do 2014, Huang 2013, Johnston 2015]
- monodehydroascorbate + NADH -> ascorbate + NAD+; Oryctolagus cuniculus [Bando 2004]
- monodehydroascorbate + NADPH + H+ -> ascorbate + NADP+; Arabidopsis thaliana [Maynard 2020]
- NAD(P)H + monodehydroascorbate -> NAD(P)+ + ascorbate (reduction of the radical monodehydroascorbate, via FAD as intermediary electron acceptor, FAD reduction by NADH producing a charge-transfer complex); Cucumis sativus [Sano 2004]
- NADH + 1,4-benzoquinone -> NAD+ + ?; Pleurotus ostreatus [Yu 1999]
- NADH + 2,6-dichlorophenol indophenol -> NAD+ + ?; Neurospora crassa, Cucumis sativus, Pleurotus ostreatus, Spinacia oleracea [Schulze 1972, Hossain 1985, Yu 1999, Sano 2005]
- NADH + 2,6-dichlorophenol indophenol -> NAD+ + ? (about 10% of the activity with monodehydroascorbate radical); Cucumis sativus [Sano 1995]
- NADH + H+ + oxidized 2,6-dichlorophenolindophenol <=> NAD+ + reduced 2,6-dichlorophenolindophenol; Pisum sativum [Murthy 1994]
- NADH + monodehydroascorbate -> NAD+ + ascorbate; Neurospora crassa, Glycine max, Nicotiana tabacum, Ricinus communis, Cuscuta reflexa, Solanum tuberosum, Rattus norvegicus, Cucumis sativus, Homo sapiens, Sus scrofa, Vicia faba, Mus musculus, Pisum sativum, Helianthus tuberosus, Brassica oleracea, Allium cepa, Pterocladia sp., Gigartina sp., Hypnea sp., Gracilaria sp., Arabidopsis sp., Pleurotus ostreatus, Cavia porcellus, Bos taurus, Oryctolagus cuniculus, Lithobates catesbeianus, Brassica rapa subsp. pekinensis, Nicotiana langsdorffii x Nicotiana sanderae, Spinacia oleracea, Arabidopsis thaliana, Physcomitrium patens, Ipomoea batatas, Solanum pennellii, Avicennia marina, Solanum lycopersicum, Malpighia glabra [Schulze 1972, Dalton 1991, Tanaka 1990, Bowditch 1990, Tommasi 1990, Borraccino 1989, Navas 1988, Hossain 1985, Nishino 1986, Borraccino 1986, Goldenberg 1980, Stankova 1979, Gei¯ 1975, Weber 1974, Schulze 1973, Green 1973, Schulze 1970, Oehler 1972, Arrigoni 1981, Natarajan 1985, Baier 2000, De Leonardis 1995, Sano 1995, Murthy 1994, Yu 1999]
- NADH + monodehydroascorbate -> NAD+ + ascorbate; further papers [Matsukura 2001, Villalba 1993, Sakihama 2000, Yoon 2004, Carter 2004, Sano 2005, Lisenbee 2005, Lunde 2006, Leterrier 2005, Eltayeb 2007, Huang 2008a, Huang 2008b, Stevens 2008, Drew 2007, Kavitha 2010, Li 2010a, Eltelib 2011, Li 2010b, Yin 2010]
- NADH + monodehydroascorbate -> NAD+ + ascorbate (the monodehydroascorbate radical reacts with the fully reduced form of the enzyme with a diffusion-controlled rate); Cucumis sativus [Kobayashi 1995]
- NADH + monodehydroascorbate <=> NAD+ + ascorbate; Hordeum vulgare [Igamberdiev 2006]
- NADH + monodehydroisoascorbate -> NAD+ + ?; Spinacia oleracea [Sano 2005]
- NADH + monodehydroisoascorbate -> NAD+ + isoascorbate; Cucumis sativus [Sano 1995]
- NADH + p-benzoquinone -> NAD+ + ?; Spinacia oleracea [Sano 2005]
- NADPH + monodehydroascorbate -> NADP+ + ascorbate; Cucumis sativus, Solanum tuberosum [Hossain 1985, Borraccino 1986, De Leonardis 1995]
- NADPH + monodehydroascorbate -> NADP+ + ascorbate (NADH is the preferred electron donor); Physcomitrium patens [Drew 2007]

Cofactors:
- MDHAR catalyses the reduction of the MDHA to AsA, using NADH or NADPH as an electron donor; Solanum lycopersicum [Li 2012]
- FAD; Cucumis sativus, Brassica rapa subsp. pekinensis, Spinacia oleracea, Physcomitrium patens [Sano 2004, Yoon 2004, Sano 2005, Lunde 2006]
- FAD (contains a single non-covalently bound FAD coenzyme molecule); Physcomitrium patens [Drew 2007]
- FAD (flavin enzyme); Pisum sativum [Murthy 1994]
- FAD (the conserved NAD and FAD binding domains contain conserved Cys69, Phe352, Tyr173, Tyr348 and His317 residues); Eleusine coracana [Negi 2017]
- FMN; Spinacia oleracea [Sano 2005]
- FMN (absorption maxima at 280, 374 and 467 nm); Arabidopsis thaliana [Maynard 2020]
- FMN (contains 1 mol of FMN per subunit, flavin is non-covalently bound); Pleurotus ostreatus [Yu 1999]
- NAD(P)H; Cucumis sativus [Sano 2004]
- NADH; Neurospora crassa, Glycine max, Nicotiana tabacum, Ricinus communis, Cuscuta reflexa, Solanum tuberosum, Rattus norvegicus, Cucumis sativus, Homo sapiens, Sus scrofa, Vicia faba, Mus musculus, Pisum sativum, Helianthus tuberosus, Brassica oleracea, Allium cepa, Pterocladia sp., Gigartina sp., Hypnea sp., Gracilaria sp., Arabidopsis sp., Pleurotus ostreatus, Cavia porcellus, Bos taurus, Oryctolagus cuniculus, Lithobates catesbeianus, Brassica rapa subsp. pekinensis, Nicotiana langsdorffii x Nicotiana sanderae, Spinacia oleracea, Physcomitrium patens, Ipomoea batatas, Solanum pennellii, Avicennia marina, Solanum lycopersicum, Malpighia glabra, Arabidopsis thaliana, Oryza sativa Japonica Group [Schulze 1972, Dalton 1991, Tanaka 1990, Bowditch 1990, Tommasi 1990, Borraccino 1989, Navas 1988, Hossain 1985, Nishino 1986, Borraccino 1986, Goldenberg 1980, Stankova 1979, Gei¯ 1975, Weber 1974, Schulze 1973, Green 1973, Schulze 1970, Oehler 1972, Arrigoni 1981, Natarajan 1985, Baier 2000, De Leonardis 1995, Kobayashi 1995, Sano 1995, Murthy 1994]
- NADH; further papers [Yu 1999, Matsukura 2001, Villalba 1993, Sakihama 2000, Yoon 2004, Bando 2004, Carter 2004, Sano 2005, Lunde 2006, Leterrier 2005, Huang 2008a, Huang 2008b, Stevens 2008, Kavitha 2010, Li 2010a, Eltelib 2011, Li 2010b, Yin 2010, Li 2012, Gest 2013a, Park 2016]
- NADH (NADH is the preferred electron donor); Physcomitrium patens [Drew 2007]
- NADH (the conserved NAD and FAD binding domains contain conserved Cys69, Phe352, Tyr173, Tyr348 and His317 residues); Eleusine coracana [Negi 2017]
- NADPH; Cucumis sativus, Solanum tuberosum, Solanum lycopersicum [Hossain 1985, Borraccino 1986, Li 2012]
- NADPH (NADH is the preferred electron donor); Physcomitrium patens [Drew 2007]
- NADPH (about 50% of the activity with NADH); Oryza sativa Japonica Group [Park 2016]

Enzyme: EC 1.6.5.4: monodehydroascorbate reductase (NADH).
Synonyms: AFR reductase, AFR-reductase, ascorbate free radical reductase, ascorbate free-radical reductase, ascorbic free radical reductase, At3g09940, AtMDAR1, defensin, MDA, MDA reductase, MDAR, MDAR-OX, MDAR2, MDAsA reductase (NADPH), MDHA, MDHAR, MDHAR1, MDHAR2, MDHAR3, monodehydroascorbate radical reductase, monodehydroascorbate reductase, monodehydroascorbate reductase 2, More, NADH-semidehydroascorbate oxidoreductase, NADH:AFR oxidoreductase, NADH:ascorbate radical oxidoreductase, NADH:semidehydroascorbic acid oxidoreductase, NEC3, Nectarin III, peroxisomal monodehydroascorbate reductase, PpMDHAR1, PpMDHAR2, PpMDHAR3, SDA reductase, semidehydroascorbate reductase, SOR, SPD1, thioredoxin H2, Trx h2
MetaCyc pathways: 3-hydroxypropanoate cycle; 3-hydroxypropanoate/4-hydroxybutanate cycle; C4 photosynthetic carbon assimilation cycle, NAD-ME type; C4 photosynthetic carbon assimilation cycle, NADP-ME type; C4 photosynthetic carbon assimilation cycle, PEPCK type; CO2 fixation into oxaloacetate (anaplerotic); ascorbate glutathione cycle; ascorbate recycling (cytosolic); cyanate degradation; gluconeogenesis II (Methanobacterium thermoautotrophicum); glyoxylate assimilation
KEGG pathways: Amino sugar and nucleotide sugar metabolism; Ascorbate and aldarate metabolism
Protein:
- Neurospora crassa, Glycine max, Nicotiana tabacum, Ricinus communis, Solanum tuberosum, Rattus norvegicus, Cucumis sativus, Homo sapiens, Sus scrofa, Allium cepa, Brassica oleracea, Gigartina sp., Gracilaria sp., Helianthus tuberosus, Hypnea sp., Mus musculus, Pisum sativum, Pterocladia sp., Vicia faba, Pleurotus ostreatus, Bos taurus, Cavia porcellus, Lithobates catesbeianus, Oryctolagus cuniculus, Cuscuta reflexa, Spinacia oleracea, Arabidopsis thaliana, Physcomitrium patens, Hordeum vulgare, Solanum pennellii, Solanum lycopersicum, Acanthus ebracteatus, Solanum lycopersicum Zhongshu 4, Solanum lycopersicum West Virginia 106, Oryza sativa [Schulze 1972, Dalton 1991, Tanaka 1990, Bowditch 1990, Borraccino 1989, Navas 1988, Hossain 1985, Nishino 1986, Borraccino 1986, Goldenberg 1980, Stankova 1979, Gei¯ 1975, Weber 1974, Schulze 1973, Green 1973, Schulze 1970, Oehler 1972, Arrigoni 1981, Natarajan 1985, De Leonardis 1995, Kobayashi 1995, Sano 1995, Murthy 1994, Yu 1999, Matsukura 2001]
- further papers [Villalba 1993, Sakihama 2000, Sano 2005, Lisenbee 2005, Lunde 2006, Igamberdiev 2006, Stevens 2008, Li 2010a, Yin 2010, Sultana 2012, Li 2012, Gest 2013a, Kim 2016]
- cucumber; Cucumis sativus [Sano 2004]
- in the parasitic plant the activity is ten times lower than in etiolated and green plants; Cuscuta reflexa [Tommasi 1990]
- several enzyme forms; Oryctolagus cuniculus [Bando 2004]
- var. columbia; Arabidopsis sp. [Baier 2000]
- A0A0A7R8U8; Eleusine coracana [Sudan 2015]
- A0A0U2UAN2; Eleusine coracana [Negi 2017]
- A8JDG4; Chlamydomonas reinhardtii [Yeh 2019]
- AFRR (Q43497); Solanum lycopersicum [Truffault 2018]
- B6VJL9, mt1k (Q9ZSC6); Ipomoea batatas, Ipomoea batatas Lam. Tainong 57 [Huang 2013]
- E2RWY5 (acerola); Malpighia glabra [Eltelib 2011]
- LOC101290625 (K4HRS2); Triticum aestivum [Feng 2014a, Feng 2014b]
- LOC112278733 (Q2I826), LOC112292445 (Q2I827), Mdhar1 (Q2I828); Physcomitrium patens [Drew 2007]
- MDAR (B3EYD3) (cultivar Zhongshu 4); Solanum lycopersicum [Li 2010b]
- MDAR (C3VPH7); Avicennia marina [Kavitha 2010]
- MDAR3 (Q652L6); Oryza sativa Japonica Group [Do 2014, Park 2016]
- MDAR3 (Q9SR59); Arabidopsis thaliana [Eltayeb 2007]
- MDAR4 (Q9LK94); Arabidopsis thaliana [Vadassery 2009]
- MDAR5 (P92947); Arabidopsis thaliana [Johnston 2015]
- MDAR5 (P92947) (isoform MDAR5, MDHAR6); Arabidopsis thaliana [Vanacker 2018]
- MDAR5 (P92947) (isoforms with different subcellular localization); Arabidopsis thaliana [Obara 2002]
- MDHAR (Q49B52); Solanum lycopersicum [Gest 2013b, El Airaj 2013]
- MDHAR1 (Q66PF9); Pisum sativum [Leterrier 2005, Begara-Morales 2015]
- NEC3 (Q84UV8) (interspecific cross of Nicotiana lansdorfii x Nicotiana sanderae); Nicotiana langsdorffii x Nicotiana sanderae [Carter 2004]
- OPR3 (Q9FUP0) (cf. EC 1.3.1.42); Arabidopsis thaliana [Maynard 2020]
- Q6Q8S2 ((L.) Lam. Tainong 57); Ipomoea batatas [Huang 2008b]
- Q6VBI6; Ipomoea batatas [Huang 2008a]
- Q93X74; Brassica rapa subsp. pekinensis [Yoon 2004]

References:
[Schulze 1972] Schulze, H.U.; Schott, H.H.; Staudinger, H. The isolation and characterization of a NADH: semidehydroascorbic acid oxidoreductase from Neurospora crassa (1972), Hoppe-Seyler's Z. Physiol. Chem., 353, 1931-1942.
[Dalton 1991] Dalton, D.A.; Post, C.J.; Langeberg, L. Effects of ambient oxygen and of fixed nitrogen on concentrations of glutathione, ascorbate, and associated enzymes in soybean root nodules (1991), Plant Physiol., 96, 812-818.
[Tanaka 1990] Tanaka, K.; Masuda, R.; Sugimoto, T.; Kawamura, Y.; Kuboi, T. An H2O2-decomposing system in cultured tobaco cells (1990), Agric. Biol. Chem., 54, 2003-2008.
[Bowditch 1990] Bowditch, M.I.; Donaldson, R.P. Ascorbate free-radical reduction by glyoxysomal membranes (1990), Plant Physiol., 94, 531-537.
[Tommasi 1990] Tommasi, F.; De Gara, L.; Liso, R.; Arrigoni, O. The ascorbic acid system in Cuscuta reflexa Roxb. (1990), J. Plant Physiol., 135, 766-768.
[Borraccino 1989] Borraccino, G.; Dipierro, S.; Arrigoni, O. Interaction of ascorbate free radical reductase with sulphhydryl reagents (1989), Phytochemistry, 28, 715-717.
[Navas 1988] Navas, P.; Estevez, A.; Villalba, J.M.; Buron, M.I.; Crane, F.L. Cell surface glycoconjugates control the activity of the NADH-ascorbate free radical reductase of rat liver plasma membrane (1988), Biochem. Biophys. Res. Commun., 154, 1029-1033.
[Hossain 1985] Hossain, M.A.; Asada, K. Monodehydroascorbate reductase from cucumber is a flavin adenine dinucleotide enzyme (1985), J. Biol. Chem., 260, 12920-12926.
[Nishino 1986] Nishino, H.; Ito, A. Subcellular distribution of OM cytochrome b-mediated NADH-semidehydroascorbate reductase activity in rat liver (1986), J. Biochem., 100, 1523-1531.
[Borraccino 1986] Borraccino, G.; Dipierro, S.; Arrigoni, O. Purification and properties of ascorbate free-radical reductase from potato tubers (1986), Planta, 167, 521-526.
[Goldenberg 1980] Goldenberg, H. Insulin inhibits NADH-semidehydroascorbate reductase in rat liver plasma membrane (1980), Biochem. Biophys. Res. Commun., 94, 721-726.
[Stankova 1979] Stankova, L.; Bigley, R.; Wyss, S.R.; Aebi, H. Catalase and dehydroascorbate reductase in human polymorphonuclear leukocytes (PMN): possible functional relationship (1979), Experientia, 35, 852-853.
[Gei¯ 1975] Gei¯, D.; Schulze, H.U. Isolation and chemical composition of the NADH: semidehydroascorbate oxidoreductase rich membranes from rat liver (1975), FEBS Lett., 60, 374-379.
[Weber 1974] Weber, H.; Weis, W.; Wolf, B. Monodehydro-L(plus)-ascorbate reducing systems in differently prepared pig liver microsomes (1974), Hoppe-Seyler's Z. Physiol. Chem., 355, 595-599.
[Schulze 1973] Schulze, H.U.; Gallenkamp, H.; Staudinger, H. Effect of membrane lipids on the activity of NADH:semidehydroascorbic acid oxidoreductase (EC 1.6.5.4) of rat liver microsomes (1973), Hoppe-Seyler's Z. Physiol. Chem., 354, 391-406.
[Green 1973] Green, R.C.; O'Brien, P.J. The involvement of semidehydroascorbate reductase in the oxidation of NADH by lipid peroxide in mitochondria and microsomes (1973), Biochim. Biophys. Acta, 293, 334-342.
[Schulze 1970] Schulze, H.U.; Gallenkamp, H.; Staudinger, H. Microsomal NADH-dependent electron transport (1970), Hoppe-Seyler's Z. Physiol. Chem., 351, 809-817.
[Oehler 1972] Oehler, G.; Weis, W.; Staudinger, H. Semidehydro-D(-)-ascorbic acid as a substrate of microsomal NADH: semidehydroascorbate oxidoreductase (EC 1.6.5.4) (1972), Hoppe-Seyler's Z. Physiol. Chem., 353, 495-496.
[Arrigoni 1981] Arrigoni, O.; Dipierro, S.; Borraccino, G. Ascorbate free radical reductase, a key enzyme of the ascorbic acid system (1981), FEBS Lett., 125, 242-244.
[Natarajan 1985] Natarajan, R.D.; Harding, B.W. Cholesterol side chain cleavage in rat adrenal supported by outer mitochondrial membrane NADH-semidehydroascorbate reductase (1985), J. Biol. Chem., 260, 3902-3905.
[Baier 2000] Baier, M.; Noctor, G.; Foyer, C.H.; Dietz, K.J. Antisense suppression of 2-cysteine peroxiredoxin in Arabidopsis specifically enhances the activities and expression of enzymes associated with ascorbate metabolism but not glutathione metabolism (2000), Plant Physiol., 124, 823-832.
[De Leonardis 1995] De Leonardis, S.; De Lorenzo, G.; Borraccino, G.; Dipierro, S. A specific ascorbate free radical reductase isoenzyme participates in the regeneration of ascorbate for scavenging toxic oxygen species in potato tuber mitochondria (1995), Plant Physiol., 109, 847-851.
[Kobayashi 1995] Kobayashi, K.; Tagawa, S.; Sano, S.; Asada, K. A direct demonstration of the catalytic action of monodehydroascorbate reductase by pulse radiolysis (1995), J. Biol. Chem., 270, 27551-27554.
[Sano 1995] Sano, S.; Miyake, C.; Mikami, B.; Asada, K. Molecular characterization of monodehydroascorbate radical reductase from cucumber highly expressed in Escherichia coli (1995), J. Biol. Chem., 270, 21354-21361.
[Murthy 1994] Murthy, S.S.; Zilinskas, B.A. Molecular cloning and characterization of a cDNA encoding pea monodehydroascorbate reductase (1994), J. Biol. Chem., 269, 31129-31133.
[Yu 1999] Yu, S.W.; Kim, Y.R.; Kang, S.O. Spectral characterization and chemical modification of FMN-containing ascorbyl free-radical reductase from Pleurotus ostreatus (1999), Biochem. J., 341, 755-763.
[Matsukura 2001] Matsukura, S.; Bando, M.; Obazawa, H.; Oka, M.; Takehana, M. Ascorbate free radical reductase activity in vertebrate lenses of certain species (2001), Jpn. J. Ophthalmol., 45, 233-239.
[Villalba 1993] Villalba, J.M.; Canalejo, A.; Buron, M.I.; Cordoba, F.; Navas, P. Thiol groups are involved in NADH-ascorbate free radical reductase activity of rat liver plasma membrane (1993), Biochem. Biophys. Res. Commun., 192, 707-713.
[Sakihama 2000] Sakihama, Y.; Mano, J.; Sano, S.; Asada, K.; Yamasaki, H. Reduction of phenoxyl radicals mediated by monodehydroascorbate reductase (2000), Biochem. Biophys. Res. Commun., 279, 949-954.
[Sano 2004] Sano, S.; Kang, Y.N.; Shigemizu, H.; Morishita, N.; Yoon, H.J.; Saito, K.; Asada, K.; Mikami, B. Crystallization and preliminary crystallographic analysis of monodehydroascorbate radical reductase from cucumber (2004), Acta Crystallogr. Sect. D, 60, 1498-1499.
[Yoon 2004] Yoon, H.S.; Lee, H.; Lee, I.A.; Kim, K.Y.; Jo, J. Molecular cloning of the monodehydroascorbate reductase gene from Brassica campestris and analysis of its mRNA level in response to oxidative stress (2004), Biochim. Biophys. Acta, 1658, 181-186.
[Bando 2004] Bando, M.; Inoue, T.; Oka, M.; Nakamura, K.; Kawai, K.; Obazawa, H.; Kobayashi, S.; Takehana, M. Isolation of ascorbate free radical reductase from rabbit lens soluble fraction (2004), Exp. Eye Res., 79, 869-873.
[Obara 2002] Obara, K.; Sumi, K.; Fukuda, H. The use of multiple transcription starts causes the dual targeting of Arabidopsis putative monodehydroascorbate reductase to both mitochondria and chloroplasts (2002), Plant Cell Physiol., 43, 697-705.
[Carter 2004] Carter, C.J.; Thornburg, R.W. Tobacco Nectarin III is a bifunctional enzyme with monodehydroascorbate reductase and carbonic anhydrase activities (2004), Plant Mol. Biol., 54, 415-425.
[Sano 2005] Sano, S.; Tao, S.; Endo, Y.; Inaba, T.; Hossain, M.A.; Miyake, C.; Matsuo, M.; Aoki, H.; Asada, K.; Saito, K. Purification and cDNA cloning of chloroplastic monodehydroascorbate reductase from spinach (2005), Biosci. Biotechnol. Biochem., 69, 762-772.
[Lisenbee 2005] Lisenbee, C.S.; Lingard, M.J.; Trelease, R.N. Arabidopsis peroxisomes possess functionally redundant membrane and matrix isoforms of monodehydroascorbate reductase (2005), Plant J., 43, 900-914.
[Lunde 2006] Lunde, C.; Baumann, U.; Shirley, N.J.; Drew, D.P.; Fincher, G.B. Gene structure and expression pattern analysis of three monodehydroascorbate reductase (Mdhar) genes in Physcomitrella patens: implications for the evolution of the MDHAR family in plants (2006), Plant Mol. Biol., 60, 259-275.
[Leterrier 2005] Leterrier, M.; Corpas, F.J.; Barroso, J.B.; Sandalio, L.M.; del Rio, L.A. Peroxisomal monodehydroascorbate reductase. Genomic clone characterization and functional analysis under environmental stress conditions (2005), Plant Physiol., 138, 2111-2123.
[Igamberdiev 2006] Igamberdiev, A.U.; Bykova, N.V.; Hill, R.D. Nitric oxide scavenging by barley hemoglobin is facilitated by a monodehydroascorbate reductase-mediated ascorbate reduction of methemoglobin (2006), Planta, 223, 1033-1040.
[Eltayeb 2007] Eltayeb, A.E.; Kawano, N.; Badawi, G.H.; Kaminaka, H.; Sanekata, T.; Shibahara, T.; Inanaga, S.; Tanaka, K. Overexpression of monodehydroascorbate reductase in transgenic tobacco confers enhanced tolerance to ozone, salt and polyethylene glycol stresses (2007), Planta, 225, 1255-1264.
[Huang 2008a] Huang, G.; Chen, H.; Chang, Y.; Lu, T.; Lin, Y. Sweet potato storage root thioredoxin h2 with both dehydroascorbate reductase and monodehydroascorbate reductase activities (2008), Bot. Stud., 49, 1-7.
[Huang 2008b] Huang, G.J.; Lai, H.C.; Chang, Y.S.; Sheu, M.J.; Lu, T.L.; Huang, S.S.; Lin, Y.H. Antimicrobial, dehydroascorbate reductase, and monodehydroascorbate reductase activities of defensin from sweet potato [Ipomoea batatas (L.) Lam. Tainong 57] storage roots (2008), J. Agric. Food Chem., 56, 2989-2995.
[Stevens 2008] Stevens, R.; Page, D.; Gouble, B.; Garchery, C.; Zamir, D.; Causse, M. Tomato fruit ascorbic acid content is linked with monodehydroascorbate reductase activity and tolerance to chilling stress (2008), Plant Cell Environ., 31, 1086-1096.
[Drew 2007] Drew, D.P.; Lunde, C.; Lahnstein, J.; Fincher, G.B. Heterologous expression of cDNAs encoding monodehydroascorbate reductases from the moss, Physcomitrella patens and characterization of the expressed enzymes (2007), Planta, 225, 945-954.
[Vadassery 2009] Vadassery, J.; Tripathi, S.; Prasad, R.; Varma, A.; Oelmueller, R. Monodehydroascorbate reductase 2 and dehydroascorbate reductase 5 are crucial for a mutualistic interaction between Piriformospora indica and Arabidopsis (2009), J. Plant Physiol., 166, 1263-1274.
[Kavitha 2010] Kavitha, K.; George, S.; Venkataraman, G.; Parida, A. A salt-inducible chloroplastic monodehydroascorbate reductase from halophyte Avicennia marina confers salt stress tolerance on transgenic plants (2010), Biochimie, 92, 1321-1329.
[Li 2010a] Li, F.; Wu, Q.Y.; Sun, Y.L.; Ma, N.N.; Wang, X.Y.; Meng, Q.W. Evidence that the amino acid residue Cys117 of chloroplastic monodehydroascorbate reductase is involved in its activity and structural stability (2010), Int. J. Biol. Macromol., 46, 350-355.
[Eltelib 2011] Eltelib, H.A.; Badejo, A.A.; Fujikawa, Y.; Esaka, M. Gene expression of monodehydroascorbate reductase and dehydroascorbate reductase during fruit ripening and in response to environmental stresses in acerola (Malpighia glabra) (2011), J. Plant Physiol., 168, 619-627.
[Li 2010b] Li, F.; Wu, Q.Y.; Sun, Y.L.; Wang, L.Y.; Yang, X.H.; Meng, Q.W. Overexpression of chloroplastic monodehydroascorbate reductase enhanced tolerance to temperature and methyl viologen-mediated oxidative stresses (2010), Physiol. Plant., 139, 421-434.
[Yin 2010] Yin, L.; Wang, S.; Eltayeb, A.E.; Uddin, M.I.; Yamamoto, Y.; Tsuji, W.; Takeuchi, Y.; Tanaka, K. Overexpression of dehydroascorbate reductase, but not monodehydroascorbate reductase, confers tolerance to aluminum stress in transgenic tobacco (2010), Planta, 231, 609-621.
[Sultana 2012] Sultana, S.; Khew, C.Y.; Morshed, M.M.; Namasivayam, P.; Napis, S.; Ho, C.L. Overexpression of monodehydroascorbate reductase from a mangrove plant (AeMDHAR) confers salt tolerance on rice (2012), J. Plant Physiol., 169, 311-318.
[Li 2012] Li, F.; Wu, Q.; Duan, M.; Dong, X.; Li, B.; Meng, Q. Transgenic tomato plants overexpressing chloroplastic monodehydroascorbate reductase are resistant to salt- and PEG-induced osmotic stress (2012), Photosynthetica, 50, 120-128.
[Gest 2013a] Gest, N.; Garchery, C.; Gautier, H.; Jimenez, A.; Stevens, R. Light-dependent regulation of ascorbate in tomato by a monodehydroascorbate reductase localized in peroxisomes and the cytosol (2013), Plant Biotechnol. J., 11, 344-354.
[Do 2014] Do, H.; Kim, I.; Kim, Y.; Shin, S.; Kim, J.; Mok, J.; Park, S.; Wi, A.; Park, H.; Lee, J.; Yoon, H.; Kim, H. Purification, characterization and preliminary X-ray crystallographic studies of monodehydroascorbate reductase from Oryza sativa L. japonica (2014), Acta Crystallogr. Sect. F, 70, 1244-1248 .
[Feng 2014a] Feng, H.; Wang, X.; Zhang, Q.; Fu, Y.; Feng, C.; Wang, B.; Huang, L.; Kang, Z. Monodehydroascorbate reductase gene, regulated by the wheat PN-2013 miRNA, contributes to adult wheat plant resistance to stripe rust through ROS metabolism (2014), Biochim. Biophys. Acta, 1839, 1-12 .
[Huang 2013] Huang, G.; Deng, J.; Chen, H.; Huang, S.; Shih, C.; Lin, Y. Dehydroascorbate reductase and monodehydroascorbate reductase activities of two metallothionein-like proteins from sweet potato (Ipomoea batatas [L.] Lam. Tainong 57) storage roots (2013), Bot. Stud., 54, 007 .
[Begara-Morales 2015] Begara-Morales, J.C.; Sanchez-Calvo, B.; Chaki, M.; Mata-Perez, C.; Valderrama, R.; Padilla, M.N.; Lopez-Jaramillo, J.; Luque, F.; Corpas, F.J.; Barroso, J.B. Differential molecular response of monodehydroascorbate reductase and glutathione reductase by nitration and S-nitrosylation (2015), J. Exp. Bot., 66, 5983-5996 .
[Sudan 2015] Sudan, J.; Negi, B.; Arora, S. Oxidative stress induced expression of monodehydroascorbate reductase gene in Eleusine coracana (2015), Physiol. Mol. Biol. Plants, 21, 551-558 .
[Gest 2013b] Gest, N.; Garchery, C.; Gautier, H.; Jimenez, A.; Stevens, R. Light-dependent regulation of ascorbate in tomato by a monodehydroascorbate reductase localized in peroxisomes and the cytosol (2013), Plant Biotechnol. J., 11, 344-354 .
[Feng 2014b] Feng, H.; Liu, W.; Zhang, Q.; Wang, X.; Wang, X.; Duan, X.; Li, F.; Huang, L.; Kang, Z. TaMDHAR4, a monodehydroascorbate reductase gene participates in the interactions between wheat and Puccinia striiformis f. sp. tritici (2014), Plant Physiol. Biochem., 76, 7-16 .
[Kim 2016] Kim, I.S.; Kim, Y.S.; Kim, Y.H.; Park, A.K.; Kim, H.W.; Lee, J.H.; Yoon, H.S. Potential Application of the Oryza sativa monodehydroascorbate reductase gene (OsMDHAR) to improve the stress tolerance and fermentative capacity of Saccharomyces cerevisiae (2016), PLoS ONE, 11, e0158841 .
[El Airaj 2013] El Airaj, H.; Gest, N.; Truffault, V.; Garchery, C.; Riqueau, G.; Gouble, B.; Page, D.; Stevens, R. Decreased monodehydroascorbate reductase activity reduces tolerance to cold storage in tomato and affects fruit antioxidant levels (2013), Postharvest Biol. Technol., 86, 502-510 .
[Park 2016] Park, A.; Kim, I.; Do, H.; Jeon, B.; Lee, C.; Roh, S.; Shin, S.; Park, H.; Kim, Y.; Kim, Y.; Yoon, H.; Lee, J.; Kim, H. Structure and catalytic mechanism of monodehydroascorbate reductase, MDHAR, from Oryza sativa L. japonica (2016), Sci. Rep., 6, 33903 .
[Johnston 2015] Johnston, E.; Rylott, E.; Beynon, E.; Lorenz, A.; Chechik, V.; Bruce, N. Monodehydroascorbate reductase mediates TNT toxicity in plants (2015), Science, 349, 1072-1075 .
[Vanacker 2018] Vanacker, H.; Guichard, M.; Bohrer, A.S.; Issakidis-Bourguet, E. Redox regulation of monodehydroascorbate reductase by thioredoxin y in plastids revealed in the context of water stress (2018), Antioxidants (Basel), 7, 183 .
[Truffault 2018] Truffault, V.; Riqueau, G.; Garchery, C.; Gautier, H.; Stevens, R.G. Is monodehydroascorbate reductase activity in leaf tissue critical for the maintenance of yield in tomato? (2018), J. Plant Physiol., 222, 1-8 .
[Yeh 2019] Yeh, H.L.; Lin, T.H.; Chen, C.C.; Cheng, T.X.; Chang, H.Y.; Lee, T.M. Monodehydroascorbate reductase plays a role in the tolerance of Chlamydomonas reinhardtii to photooxidative stress (2019), Plant Cell Physiol., 60, 2167-2179 .
[Maynard 2020] Maynard, D.; Kumar, V.; Sproi, J.; Dietz, K.J. 12-Oxophytodienoic acid reductase 3 (OPR3) functions as NADPH-dependent alpha,beta-ketoalkene reductase in detoxification and monodehydroascorbate reductase in redox homeostasis (2020), Plant Cell Physiol., 61, 584-595 .
[Negi 2017] Negi, B.; Salvi, P.; Bhatt, D.; Majee, M.; Arora, S. Molecular cloning, in-silico characterization and functional validation of monodehydroascorbate reductase gene in Eleusine coracana (2017), PLoS ONE, 12, e0187793 .